Receptor: BMP7
Organism: Homo sapiens
Protein name: Bone morphogenetic protein 7

Ligands in cell-cell communication lists:
- BMP3 (Bone morphogenetic protein 3): listed by OmniPath ligrecextra; inhibition
- CHRD (Chordin): listed by OmniPath ligrecextra; inhibition
- GREM1 (Gremlin-1): listed by OmniPath ligrecextra; inhibition
- GREM2 (Gremlin-2): listed by OmniPath ligrecextra; inhibition
- LEFTY1 (Left-right determination factor 1): listed by OmniPath ligrecextra; inhibition
- LEFTY2 (Left-right determination factor 2): listed by OmniPath ligrecextra; inhibition
- NBL1 (Neuroblastoma suppressor of tumorigenicity 1): listed by OmniPath ligrecextra; inhibition
- NOG (Noggin): listed by OmniPath ligrecextra; inhibition; PMID 8570652, 12478285, 17145710